Compound: 2-Hydroxy-6-oxonona-2,4-diene-1,9-dioate
KEGG compound C04479
Also called: (2Z,4E)-2-Hydroxy-6-oxonona-2,4-diene-1,9-dioate

Properties
  Formula: C9H10O6
  Exact mass: 214.0477
  Mol weight: 214.17

Reactions
  2-Hydroxy-2,4-pentadienoate + Succinate <=> 2-Hydroxy-6-oxonona-2,4-diene-1,9-dioate + H2O (R02603, EC 3.7.1.14)
  3-(2,3-Dihydroxyphenyl)propanoate + Oxygen <=> 2-Hydroxy-6-oxonona-2,4-diene-1,9-dioate (R04376, EC 1.13.11.16)

Pathways
  Phenylalanine metabolism (map00360)
  Metabolic pathways (map01100)
  Microbial metabolism in diverse environments (map01120)
  Degradation of aromatic compounds (map01220)

Cross-references
  PubChem: 7099
  ChEBI: 61470
  J-GLOBAL: J891.762K
